Bad (MGI:MGI:1096330)
Organism: Mus musculus
Type: Gene Ontology causal activity model

Annotated activities:
- Bad acts causally upstream of or within intrinsic apoptotic signaling pathway in response to DNA damage [direct assay, mutant phenotype: PMID 12431371, PMID 15231831]
- Bad acts causally upstream of or within positive regulation of apoptotic process [sequence orthology: PMID 12727206]
- Bad acts causally upstream of or within positive regulation of T cell differentiation [mutant phenotype: PMID 12431371]
- Bad acts causally upstream of or within cell population proliferation (occurs in liver; acts on population of hepatocyte) [direct assay: PMID 9176392]
- Bad acts causally upstream of or within glucose catabolic process [mutant phenotype: PMID 12931191]
- Bad acts causally upstream of or within release of cytochrome c from mitochondria [mutant phenotype: PMID 12431371]
- Bad acts causally upstream of or within extrinsic apoptotic signaling pathway in absence of ligand (occurs in pro-B cell) [mutant phenotype: PMID 14967141]
- Bad acts causally upstream of or within cytokine-mediated signaling pathway (occurs in pro-B cell) [direct assay: PMID 14967141]
- Bad acts causally upstream of or within extrinsic apoptotic signaling pathway via death domain receptors [mutant phenotype: PMID 12431371]
- Bad acts causally upstream of or within apoptotic signaling pathway [direct assay, mutant phenotype: PMID 11717309, PMID 12931191, PMID 15231831]
- Bad acts causally upstream of or within regulation of apoptotic process [direct assay: PMID 7834748]
- Bad acts causally upstream of or within extrinsic apoptotic signaling pathway in absence of ligand [direct assay, genetic interaction: PMID 12115603, PMID 12431371, PMID 12944463]
- Bad acts causally upstream of or within symbiont-mediated suppression of host apoptosis (occurs in neuron) [direct assay, mutant phenotype: PMID 15231831]
- Bad acts causally upstream of or within symbiont-mediated activation of host apoptosis [direct assay: PMID 15231831]
- Bad acts causally upstream of or within positive regulation of B cell differentiation [mutant phenotype: PMID 12431371]
- Bad acts causally upstream of or within glucose homeostasis [mutant phenotype: PMID 12931191]
- Bad has protein binding; input Bcl2l1 [physical interaction: PMID 12115603, PMID 7834748]
- Bad has protein binding; input Bcl2 [physical interaction: PMID 7834748]
- Bad has protein binding; input Ywhaq [physical interaction: PMID 12944463]
- Bad has protein binding; input Wasf1 [physical interaction: PMID 12931191]
- Bad has protein binding; input Bag1 [physical interaction: PMID 15710493]
- Bad has protein binding; input Braf [physical interaction: PMID 15710493]
- Bad has protein binding; input Bcl2l2 [physical interaction: PMID 12115603]
- Bad has protein binding; input Akt1 [physical interaction: PMID 15710493]
- Bad has protein binding; input Ppp1cc [physical interaction: PMID 12931191]
- Bad has protein phosphatase binding; input Ppp2r1a [physical interaction: PMID 12944463]
Other statements:
- Bad (located in cytoplasm) [direct assay: PMID 11146504]
- Bad (located in cytosol (part of sympathetic nervous system; part of neuron)) [direct assay: PMID 11980919]
- Bad (located in cytosol) [direct assay: PMID 12142566]
- Bad (located in cytosol) [sequence orthology: PMID 12727206]
- Bad (located in mitochondrion) [direct assay: PMID 12931191]
- Bad (located in mitochondrion) [high throughput direct assay: PMID 18614015]
- cysteine-type endopeptidase activity (occurs in pro-B cell) [mutant phenotype: PMID 14967141]